MetaCyc pathway: β-(1,4)-mannan degradation

10 reactions in ModelSEED biochemistry, ordered through shared intermediates.

1. rxn01329 | D-mannose 6-phosphate 1,6-phosphomutase | D-mannose-6-phosphate <=> D-Mannose1-phosphate | EC 5.4.2.8; dG'0 1.3 +/- 0.9 kcal/mol (openTECR)
2. rxn16786 | 4-O-beta-D-mannopyranosyl-D-glucopyranose:phosphate alpha-D-mannosyltransferase | Phosphate + 4-O-beta-D-Mannopyranosyl-D-glucopyranose <=> D-Glucose + D-Mannose1-phosphate | EC 2.4.1.281; dG'0 0.9 +/- 0.1 kcal/mol (openTECR)
3. rxn23285 | 4-O-beta-D-mannosyl-D-glucose phosphorylase | Phosphate + 4-O-beta-D-Mannopyranosyl-D-glucopyranose <=> D-Mannose1-phosphate + D-Glucose | EC 2.4.1.281; dG'0 2.9 +/- 0.8 kcal/mol (eQuilibrator)
4. rxn15270 | D-mannose-6-phosphate aldose-ketose-isomerase | D-mannose-6-phosphate <=> beta-D-Fructose 6-phosphate | EC 5.3.1.8; dG'0 0.7 +/- 0.3 kcal/mol (openTECR)
5. rxn17892 | 1,4-beta-D-mannan mannobiohydrolase | H2O + Mannan <=> mannobiose | EC 3.2.1.100
6. rxn47963 | unnamed reaction | mannobiose <=> 4-O-beta-D-Mannopyranosyl-D-glucopyranose | dG'0 0.0 +/- 0.0 kcal/mol (eQuilibrator)
7. rxn17993 | endo-beta-mannanase | Mannan <=> Short-Mannan | EC 3.2.1.78
8. rxn40911 | unnamed reaction | Phosphate => D-Mannose1-phosphate | EC 2.4.1.319, 2.4.1.340; dG'0 -63.2 +/- 1.7 kcal/mol (dGPredictor)
9. rxn45514 | unnamed reaction | H2O + Mannan <=> 2 Short-Mannan | EC 3.2.1.78
10. rxn47007 | unnamed reaction | H2O + Mannan <=> 2 mannobiose | EC 3.2.1.100

Classes: Polysaccharide Degradation; Polymeric Compound Degradation; Carbohydrate Degradation; Degradation/Utilization/Assimilation

Contains: D-mannose degradation; mannitol biosynthesis